Compound: L-Sorbosone
KEGG compound C19679
Also called: 1-Dehydro-L-sorbose

[Properties]
Formula: C6H10O6
Exact mass: 178.0477
Mol weight: 178.14

[Reactions]
L-Sorbose + Acceptor <=> L-Sorbosone + Reduced acceptor (R09551, EC 1.1.99.32)

[Cross-references]
PubChem: 135626147
